Reaction class: N1b-N1y:*-C2x:C1b+C8y-C1x+C8y; N1x-N2y:*-C2x:C1y+C8y-C1y+C8y
KEGG reaction class RC01128 (atom-type changes at the reaction centre, the different atoms and the matched atoms)

## Substrate-product pairs
- Tetrahydrofolate / 5,10-Methenyltetrahydrofolate

## Reactions
- 5'-Phosphoribosylglycinamide + 5,10-Methenyltetrahydrofolate + H2O <=> 5'-Phosphoribosyl-N-formylglycinamide + Tetrahydrofolate (R04326)
